Complex: NdpkA-Ampkalpha1 complex
Organism: Rattus norvegicus
Source: CORUM 5.0

Subunits:
- Nme1
- Prkaa1